A biosynthetic gene cluster
Organism: Sarocladium oryzae (NCBI taxon 284135)
Biosynthetic class: PKS; NRPS, Type I
Locus: BCHE01000001.1, positions 1898103-1933000. Evidence linking the locus to the compound: Heterologous expression
Annotation: completeness unknown, quality questionable, entry retired (Missing gene annotations).

References: PMID 35297629, doi:10.1021/jacs.2c02288

This cluster makes M-deoxyakanthomycin, P-deoxyakanthomycin (MIBiG BGC0002658).

Compounds
- M-deoxyakanthomycin
- P-deoxyakanthomycin